Cytochrome c oxidase subunit 6, mitochondrial (COX6, YHR051W, UniProt P00427); also called Cytochrome c oxidase polypeptide VI

Organism: Saccharomyces cerevisiae S288C
Location: Mitochondrion inner membrane
General function: Involved in cytochrome-c oxidase activity
Specific function: This is the heme A-containing chain of cytochrome c oxidase, the terminal oxidase in mitochondrial electron transport

Gene Ontology
Function: cytochrome-c oxidase activity; catalytic activity; oxidoreductase activity; heme-copper terminal oxidase activity

References
PMID 6210289, PMID 8091229, PMID 17322287, PMID 2537949, PMID 6290493, PMID 7851399, PMID 14562106